crotonate fermentation (to acetate and cyclohexane carboxylate)

Source: MetaCyc pathway diagram

Processes:
1. cyclohexane-1-carbonyl-CoA + H+ + an oxidized electron-transfer flavoprotein => a reduced electron-transfer flavoprotein + cyclohex-1-ene-1-carbonyl-CoA
   catalysed by: AliB; cyclohexane-1-carbonyl-CoA dehydrogenase (needs or is activated by FAD) (inhibited by cyclohex-1-ene-1-carbonyl-CoA)
2. H+ + an oxidized electron-transfer flavoprotein + cyclohex-1-ene-1-carbonyl-CoA => a reduced electron-transfer flavoprotein + cyclohex-1,5-diene-1-carbonyl-CoA
   catalysed by: cyclohex-1-ene-1-carbonyl-CoA dehydrogenase
3. H2O + cyclohex-1,5-diene-1-carbonyl-CoA <=> 6-hydroxycyclohex-1-ene-1-carbonyl-CoA
   catalysed by: Dch; BamR
4. NAD+ + 6-hydroxycyclohex-1-ene-1-carbonyl-CoA <=> H+ + 6-oxocyclohex-1-ene-1-carbonyl-CoA + NADH
   catalysed by: Had
5. 6-oxocyclohex-1-ene-1-carbonyl-CoA + H2O => 2-hydroxy-6-oxocyclohexane-1-carbonyl-CoA
6. H2O + 2-hydroxy-6-oxocyclohexane-1-carbonyl-CoA => 3-hydroxypimeloyl-CoA + H+
7. 3-hydroxypimeloyl-CoA + NAD+ => NADH + H+ + 3-oxopimeloyl-CoA
8. coenzyme A + 3-oxopimeloyl-CoA => glutaryl-CoA + acetyl-CoA
9. glutaryl-CoA + H+ + an oxidized electron-transfer flavoprotein => (E)-glutaconyl-CoA + a reduced electron-transfer flavoprotein
   catalysed by: GcdH
10. (E)-glutaconyl-CoA + H+ => CO2 + crotonyl-CoA
   catalysed by: GcdH; glutaconyl-CoA decarboxylase (GcdD, GcdC, GcdB, GcdA)
11. crotonate + acetyl-CoA => crotonyl-CoA + acetate
12. crotonyl-CoA + H2O <=> (S)-3-hydroxybutanoyl-CoA
   catalysed by: crotonase; Crt (inhibited by crotonyl-CoA); Ech; crotonyl-CoA hydratase/(S)-3-hydroxybutyryl-CoA dehydrogenase; enoyl-CoA hydratase
13. (S)-3-hydroxybutanoyl-CoA + NAD+ => H+ + acetoacetyl-CoA + NADH
   catalysed by: Hbd; MdpX; crotonyl-CoA hydratase/(S)-3-hydroxybutyryl-CoA dehydrogenase
14. acetoacetyl-CoA + coenzyme A <=> 2 acetyl-CoA
   catalysed by: cytosolic acetyl-CoA acetyltransferase; acetyl-CoA C-acetyltransferase; MvaE (inhibited by coenzyme A); acetyl-CoA acetyltransferase; acetoacetyl-CoA thiolase; PhbA; Thl (inhibited by ATP, coenzyme A, iodoacetamide, butanoyl-CoA, 5,5'-dithio-bis-2-nitrobenzoate); mitochondrial acetyl-CoA acetyltransferase (needs or is activated by Na+ [mitochondrial matrix], K+ [mitochondrial matrix]); AtoB (inhibited by acetoacetyl-CoA); Erg10; BktB; PhaA
15. phosphate + ADP + acetyl-CoA => acetate + ATP + coenzyme A
   catalysed by: acetate-CoA ligase (ADP-forming) (AcdB, AcdA)
16. cyclohexane-1-carbonyl-CoA + H2O => coenzyme A + cyclohexane-1-carboxylate + H+

Identifier: PWY-7401
